Relations of Homo sapiens SIK1 in PhosphoSitePlus, through Pathway Commons

SIK1 controls phosphorylation of HDAC5 [PMID 18951085, 19413330, 21081666, 21983960, 23186163, 23312004 and 7 more]; NCOR2 [PMID 18669648, 18707149, 19413330, 19664994, 19664995, 21712546 and 23 more]; TPI1 [PMID 16807684, 17924679, 18187866, 18212344, 18452278, 18510355 and 60 more].
SIK1 has its phosphorylation controlled by AKT1 [PMID 14976552, 19369195, 20071362, 24048523, 25850435, 27184836 and 4 more]; STK11 [PMID 14976552, 35413286, 36806887]; STK24 [PMID 14976552, 35413286, 36806887].